# NagQ regulon

Organism: Mesorhizobium loti MAFF303099
Source: RegPrecise 3
Regulator type: Transcription factor
Regulation mode: repressor
Size: 11 genes in 2 operons
Method: comparative genomics reconstruction; positions are relative to the first gene's start codon

Regulated operons:
Operon murQ-nagT-nagU-nagV-mlr4776-nagD-nagW
  Sites: TGGTATTTTTTTGGTATT at -41 (score 6.5); TGGTATTGTTCTGGTATT at -30 (score 5.9)
  murQ (mlr4770): N-acetylmuramic acid 6-phosphate etherase (EC 4.2.-.-)
  nagT (mlr4771): N-Acetyl-D-glucosamine ABC transport system, sugar-binding protein
  nagU (mlr4772): N-Acetyl-D-glucosamine ABC transport system, permease protein 1
  nagV (mlr4774): N-Acetyl-D-glucosamine ABC transport system, permease protein 2
  mlr4776: Hypothetical protein
  nagD (mlr4777): Hypothetical oxidoreductase related to N-acetylglucosamine utilization
  nagW (mlr4779): N-Acetyl-D-glucosamine ABC transport system ATP-binding protein
Operon nagK-nagQ-nagB2-nagA
  Sites: AATACCAGAACAATACCA at -186 (score -1.8); AATACCAAAAAAATACCA at -175 (score -1.5)
  nagK (mll4769): N-acetylglucosamine kinase of eukaryotic type (EC 2.7.1.59)
  nagQ (mll4768): Transcriptional regulator of N-Acetylglucosamine utilization, GntR family
  nagB2 (mll4767): Glucosamine-6-phosphate deaminase [isomerizing], alternative (EC 3.5.99.6)
  nagA (mll4766): N-acetylglucosamine-6-phosphate deacetylase (EC 3.5.1.25)

Biological process: N-acetylglucosamine utilization
Effector: N-acetylglucosamine
Regulator family: GntR/Others
Regulator locus tag: mll4768
Regulog: NagQ - Rhizobiales
